Ile Metabolism in Helicobacter pylori 26695
Subsystem of iIT341, a genome-scale metabolic model of Helicobacter pylori 26695. It holds 1 reaction and 1 gene.

reaction | equation | compartment | EC | gene rule | PMID
KARA2: Ketol-acid reductoisomerase (2-Acetolactate) | (S)-2-Aceto-2-hydroxybutanoate + H+ + NADPH → (R)-2,3-Dihydroxy-3-methylpentanoate + NADP+ | cytosol | 1.1.1.86 | HP0330 | -